Arginine and proline metabolism in Thermotoga sp. RQ7
Subsystem of Gautam2020-Metabolic network of Thermotoga sp. Strain RQ7 (BioModels BIOMD0000001092), a genome-scale metabolic model of Thermotoga sp. RQ7. It holds 21 reactions and 15 genes.
The model assigns no subsystems; reactions are grouped by the KEGG pathway of their KEGG reaction, so a group may be only a fragment of its pathway.

- S-Adenosyl-L-methionine + H -> S-Adenosylmethioninamine + CO2 in the cytosol. Adenosylmethionine decarboxylase (EC 4.1.1.50), encoded by TRQ7_RS01425. Rhea 15982, 15983; KEGG R00178; MetaNetX MNXR95455.
- S-Adenosylmethioninamine + Putrescine -> 5-Methylthioadenosine + H + Spermidine in the cytosol. Spermidine synthase (EC 2.5.1.16), encoded by TRQ7_RS01430. Rhea 12724, 12721; KEGG R01920; MetaNetX MNXR95860.
- S-Adenosylmethioninamine + Spermidine -> 5-Methylthioadenosine + H + Spermine in the cytosol. Spermine synthase (EC 2.5.1.22, 2.5.1.16), no gene assigned. Rhea 19976, 19973; KEGG R02869; MetaNetX MNXR96042.
- L-Glutamine + H2O -> L-Glutamate + Ammonium in the cytosol. Glutaminase (EC 1.4.1.13, 1.4.7.1, 3.5.1.2, 3.5.1.38, 4.3.3.6, 6.3.4.2, 6.3.5.2, 6.3.5.4, 6.3.5.5), no gene assigned. Rhea 15889, 15890; KEGG R00256; MetaNetX MNXR100030.
- L-Glutamate + H2O + NADP <-> 2_Oxoglutarate + H + NADPH + Ammonium in the cytosol. Glutamate dehydrogenase (NADP) (EC 1.4.1.13, 1.4.1.3, 1.4.1.4), no gene assigned. Rhea 11612, 11613; KEGG R00248; MetaNetX MNXR100086.
- L-Glutamate + H2O + NAD <-> 2_Oxoglutarate + H + NADH; Nicotinamide adenine dinucleotide - reduced + Ammonium in the cytosol. Glutamate dehydrogenase (NAD) (EC 1.4.1.3, 1.4.1.2, 1.4.1.4), encoded by TRQ7_RS09085. Rhea 15135, 15136; KEGG R00243; MetaNetX MNXR100085.
- N2-Acetyl-L-ornithine + 2_Oxoglutarate <-> N-Acetyl-L-glutamate 5-semialdehyde + L-Glutamate in the cytosol. Acetylornithine transaminase (EC 2.6.1.11), encoded by TRQ7_RS07270. Rhea 18051, 18050; KEGG R02283; MetaNetX MNXR95388.
- N-Acetyl-L-glutamate 5-semialdehyde + NADP + Phosphate <-> N-Acetyl-L-glutamyl 5-phosphate + H + NADPH in the cytosol. N-acetyl-g-glutamyl-phosphate reductase (EC 1.2.1.38), encoded by TRQ7_RS07285. Rhea 21590, 21591; KEGG R03443; MetaNetX MNXR95530.
- ATP + L-Glutamate + Ammonium -> ADP + L-Glutamine + H + Phosphate in the cytosol. Glutamine synthetase (EC 6.3.1.2), encoded by TRQ7_RS09360. Rhea 16172, 16171; KEGG R00253; MetaNetX MNXR100024.
- N2-Acetyl-L-ornithine + L-Glutamate <-> N-Acetyl-L-glutamate + Ornithine in the cytosol. Ornithine transacetylase (EC 2.3.1.35), encoded by TRQ7_RS07280. Rhea 15349, 15350; KEGG R02282; MetaNetX MNXR102221.
- N-Acetyl-L-glutamate + ATP -> N-Acetyl-L-glutamyl 5-phosphate + ADP in the cytosol. Acetylglutamate kinase (EC 2.7.2.8), encoded by TRQ7_RS07275. Rhea 14632, 14631; KEGG R02649; MetaNetX MNXR95256.
- H + Ornithine -> CO2 + Putrescine in the cytosol. Ornithine Decarboxylase (EC 4.1.1.17), encoded by TRQ7_RS05380. Rhea 22964, 22967; KEGG R00670; MetaNetX MNXR102209.
- Carbamoyl phosphate + Ornithine <-> L-Citrulline + H + Phosphate in the cytosol. Ornithine carbamoyltransferase (EC 2.1.3.3), encoded by TRQ7_RS08680. Rhea 19514, 19516; KEGG R01398; MetaNetX MNXR102137.
- L-Aspartate + ATP + L-Citrulline -> AMP + N(omega)-(L-Arginino)succinate + H + Diphosphate in the cytosol. Argininosuccinate synthase (EC 6.3.4.5), encoded by TRQ7_RS07295. Rhea 10933, 10935; KEGG R01954; MetaNetX MNXR138060.
- N(omega)-(L-Arginino)succinate <-> L-Arginine + Fumarate in the cytosol. Argininosuccinate lyase (EC 4.3.2.1), encoded by TRQ7_RS07290. Rhea 24021, 24020; KEGG R01086; MetaNetX MNXR138059.
- 2_Oxoglutarate + Ornithine -> L-Glutamate + L-Glutamate 5-semialdehyde in the cytosol. Ornithine transaminase (EC 2.6.1.13), encoded by TRQ7_RS07270. Rhea 25163, 25161; KEGG R00667; MetaNetX MNXR102220.
- L-Glutamate 5-semialdehyde <-> 1-Pyrroline-5-carboxylate + H + H2O in the cytosol. L-glutamate 5-semialdehyde dehydratase (spontaneous), spontaneous (no gene). Rhea 28237, 28234; KEGG R03314; MetaNetX MNXR99897.
- 1-Pyrroline-5-carboxylate + 2 H + NADPH <-> NADP + L-Proline in the cytosol. Pyrroline-5-carboxylate reductase (EC 1.5.1.2), encoded by TRQ7_RS01875. Rhea 14111, 14112; KEGG R01251; MetaNetX MNXR102302.
- ATP + L-Glutamate -> ADP + L-Glutamate 5-phosphate in the cytosol. Glutamate 5-kinase (EC 2.7.2.11), encoded by TRQ7_RS03295. Rhea 14878, 14880; KEGG R00239; MetaNetX MNXR100277.
- L-Glutamate 5-phosphate + H + NADPH -> L-Glutamate 5-semialdehyde + NADP + Phosphate in the cytosol. Glutamate-5-semialdehyde dehydrogenase (EC 1.2.1.41), encoded by TRQ7_RS03300. Rhea 19541, 19543; KEGG R03313; MetaNetX MNXR99896.
- L-Glutamate + H2O + NAD <-> 2_Oxoglutarate + 2 H + NADH; Nicotinamide adenine dinucleotide - reduced + Ammonium in the cytosol. Glutamate dehydrogenase (NAD) (EC 1.4.1.3, 1.4.1.2, 1.4.1.4), no gene assigned. Rhea 15135, 15136; KEGG R00243; MetaNetX MNXR100085.